Pathway figure: Mechanisms Driving Palmitate-Mediated Neuronal Dysregulation in the Hypothalamus
Paper: Mechanisms Driving Palmitate-Mediated Neuronal Dysregulation in the Hypothalamus. Calvin V. Lieu, et al. Cells. 2021 Nov;10(11):3120. PMC8617942, F1
Candidate Homo sapiens genes, from OCR of the figure and alias matching: FOXO1, INSR, INS, JAK2, AGRP, PDK1, POMC, MTOR

Caption: Hypothalamic insulin signaling. Insulin binds to insulin receptor on the cell membrane, leading to the phosphorylation of IRS, which in turn activates PI3K, to generate PIP3 that activates Akt via PDK1. Akt phosphorylates FOXO1 leading to its expulsion from the nucleus, leading to decreased Npy and Agrp and increased Pomc expression. Akt also activates mTOR signaling. Palmitate impairs insulin signaling by inducing, inflammation, ER stress, and lysosomal and proteasomal degradation of INSR or IRS. Components of the insulin signal transduction pathway are targeted by miRNAs include. INSR is targeted by miR-1983 and miR-7, IRS is targeted by miR-7 and miR-200a, and PI3K is targeted by miR-103.
